microRNA: dre-miR-150
Species: Danio rerio
Database: miRTarBase
Content: experimentally tested microRNA to target interactions; genes are those of the organism named

Repressed targets with strong evidence (1):
- myb (MYB proto-oncogene, transcription factor): Luciferase reporter assay, qRT-PCR, Reporter assay; PMID 18667440
